Ortholog: Mat/Ecp fimbriae periplasmic chaperone
KEGG ortholog K21965
Symbol: ecpB, matC

## Functional classification
- KEGG Orthology (KO) > Brite Hierarchies > Protein families: signaling and cellular processes > Secretion system
- Secretion system > Chaperone-usher system > Mat/Ecp fimbriae assembly protein

## Genes in model organisms
- Escherichia coli K-12 MG1655: ecpB

## References
- Lehti TA et al. Mat fimbriae promote biofilm formation by meningitis-associated Escherichia coli. Microbiology 156:2408-17 (2010) doi:10.1099/mic.0.039610-0
